Reaction: 19-oxotestosterone + Reduced-Flavoproteins + O2 = formate + Oxidized-Flavoproteins + 17beta-estradiol + H2O
Not balanced or not checked.
Compounds:
- 19-oxotestosterone (MNXM3143; chebi:75308), C19H26O3, charge 0, SMILES C[C@]12CC[C@H]3[C@@H](CCC4=CC(=O)CC[C@@]43C=O)[C@@H]1CC[C@@H]2O
- Reduced-Flavoproteins (MNXM728243; seedM:cpd28070), C12H11N4O2*, charge 0, SMILES [*]N1C2=CC(C)=C(C)C=C2NC2C(=O)NC(=O)N=C21
- O2 (MNXM735438; chebi:15379), O2, charge 0, SMILES O=O
- formate (MNXM39; chebi:15740), CHO2, charge -1, SMILES [H]C(=O)[O-]
- Oxidized-Flavoproteins (MNXM729102; seedM:cpd27744), C12H9N4O2*, charge 0, SMILES [*]N1C2=CC(C)=C(C)C=C2N=C2C(=O)NC(=O)N=C21
- 17beta-estradiol (MNXM733896; chebi:16469), C18H24O2, charge 0, SMILES C[C@]12CC[C@@H]3C4=CC=C(O)C=C4CC[C@H]3[C@@H]1CC[C@@H]2O
- H2O (WATER; mnx:WATER), H2O, charge 0, SMILES [H]O[H]

The same reaction in each source database:
- ModelSEED: O2 + 19-Oxotestosterone + Reduced-Flavoproteins = H2O + Formate + 2 H+ + Estradiol + Oxidized-Flavoproteins

Names: 19-oxotestosterone 2-betahydroxylation; RXN66-349.c; RXN66-349.r; unspecific monooxygenase
EC numbers: 1.14.14.1 (unspecific monooxygenase)
Source identifiers: ModelSEED rxn26979, ModelSEED rxn37829
MetaNetX MNXR177941
